amyloid beta-protein (31-35)
Rattus norvegicus, Comparative Toxicogenomics Database, MeSH C113042

Amyloid beta-protein (31-35) results in increased expression of mRNA:
- Mapk14, Ripk3 (PMID 21205217)

Interactions in context:
- [Folic Acid co-treated with Genistein] inhibits the reaction [amyloid beta-protein (31-35) results in increased expression of MAPK14 mRNA] (PMID 21205217)
- Folic Acid inhibits the reaction [amyloid beta-protein (31-35) results in increased expression of MAPK14 mRNA] (PMID 21205217)
- Genistein inhibits the reaction [amyloid beta-protein (31-35) results in increased expression of MAPK14 mRNA] (PMID 21205217)
- [Folic Acid co-treated with Genistein] inhibits the reaction [amyloid beta-protein (31-35) results in increased expression of RIPK3 mRNA] (PMID 21205217)
- Folic Acid inhibits the reaction [amyloid beta-protein (31-35) results in increased expression of RIPK3 mRNA] (PMID 21205217)
- Genistein inhibits the reaction [amyloid beta-protein (31-35) results in increased expression of RIPK3 mRNA] (PMID 21205217)

Effects on cell and tissue processes:
- amyloid beta-protein (31-35) affects cellular calcium ion homeostasis, in Cerebral Cortex, Neurons, Cells, Cultured, Intracellular Space (PMID 21205217)
- Folic Acid inhibits the reaction [amyloid beta-protein (31-35) affects cellular calcium ion homeostasis], in Cerebral Cortex, Neurons, Cells, Cultured, Intracellular Space (PMID 21205217)
- [Genistein co-treated with Folic Acid] inhibits the reaction [amyloid beta-protein (31-35) affects cellular calcium ion homeostasis], in Cerebral Cortex, Neurons, Cells, Cultured, Intracellular Space (PMID 21205217)
- Genistein inhibits the reaction [amyloid beta-protein (31-35) affects cellular calcium ion homeostasis], in Cerebral Cortex, Neurons, Cells, Cultured, Intracellular Space (PMID 21205217)
- amyloid beta-protein (31-35) results in decreased cellular metabolic process, in Cerebral Cortex, Neurons, Cells, Cultured (PMID 21205217)
- Folic Acid inhibits the reaction [amyloid beta-protein (31-35) results in decreased cellular metabolic process], in Cerebral Cortex, Neurons, Cells, Cultured (PMID 21205217)
- [Genistein co-treated with Folic Acid] inhibits the reaction [amyloid beta-protein (31-35) results in decreased cellular metabolic process], in Cerebral Cortex, Neurons, Cells, Cultured (PMID 21205217)
- Genistein inhibits the reaction [amyloid beta-protein (31-35) results in decreased cellular metabolic process], in Cerebral Cortex, Neurons, Cells, Cultured (PMID 21205217)
- amyloid beta-protein (31-35) affects glutathione metabolic process, in Cerebral Cortex, Neurons, Cells, Cultured, Mitochondria (PMID 21205217)
- [Folic Acid co-treated with Genistein] inhibits the reaction [amyloid beta-protein (31-35) affects glutathione metabolic process], in Cerebral Cortex, Neurons, Cells, Cultured, Mitochondria (PMID 21205217)
- Folic Acid inhibits the reaction [amyloid beta-protein (31-35) affects glutathione metabolic process], in Cerebral Cortex, Neurons, Cells, Cultured, Mitochondria (PMID 21205217)
- Genistein inhibits the reaction [amyloid beta-protein (31-35) affects glutathione metabolic process], in Cerebral Cortex, Neurons, Cells, Cultured, Mitochondria (PMID 21205217)
- amyloid beta-protein (31-35) affects plasma membrane organization, in Cerebral Cortex, Neurons, Cells, Cultured (PMID 21205217)
- Folic Acid inhibits the reaction [amyloid beta-protein (31-35) affects plasma membrane organization], in Cerebral Cortex, Neurons, Cells, Cultured (PMID 21205217)
- [Genistein co-treated with Folic Acid] inhibits the reaction [amyloid beta-protein (31-35) affects plasma membrane organization], in Cerebral Cortex, Neurons, Cells, Cultured (PMID 21205217)
- Genistein inhibits the reaction [amyloid beta-protein (31-35) affects plasma membrane organization], in Cerebral Cortex, Neurons, Cells, Cultured (PMID 21205217)
- amyloid beta-protein (31-35) affects reactive oxygen species metabolic process, in Cerebral Cortex, Neurons, Cells, Cultured, Intracellular Space (PMID 21205217)
- [amyloid beta-protein (31-35) affects reactive oxygen species metabolic process] which results in increased abundance of Reactive Oxygen Species, in Cerebral Cortex, Neurons, Cells, Cultured, Intracellular Space (PMID 21205217)
- Folic Acid inhibits the reaction [[amyloid beta-protein (31-35) affects reactive oxygen species metabolic process] which results in increased abundance of Reactive Oxygen Species], in Cerebral Cortex, Neurons, Cells, Cultured, Intracellular Space (PMID 21205217)
- [Genistein co-treated with Folic Acid] inhibits the reaction [[amyloid beta-protein (31-35) affects reactive oxygen species metabolic process] which results in increased abundance of Reactive Oxygen Species], in Cerebral Cortex, Neurons, Cells, Cultured, Intracellular Space (PMID 21205217)
- Genistein inhibits the reaction [[amyloid beta-protein (31-35) affects reactive oxygen species metabolic process] which results in increased abundance of Reactive Oxygen Species], in Cerebral Cortex, Neurons, Cells, Cultured, Intracellular Space (PMID 21205217)
- amyloid beta-protein (31-35) affects regulation of mitochondrial membrane potential, in Cerebral Cortex, Neurons, Cells, Cultured, Mitochondria (PMID 21205217)
- [Folic Acid co-treated with Genistein] inhibits the reaction [amyloid beta-protein (31-35) affects regulation of mitochondrial membrane potential], in Cerebral Cortex, Neurons, Cells, Cultured, Mitochondria (PMID 21205217)
- Folic Acid inhibits the reaction [amyloid beta-protein (31-35) affects regulation of mitochondrial membrane potential], in Cerebral Cortex, Neurons, Cells, Cultured, Mitochondria (PMID 21205217)
- Genistein inhibits the reaction [amyloid beta-protein (31-35) affects regulation of mitochondrial membrane potential], in Cerebral Cortex, Neurons, Cells, Cultured, Mitochondria (PMID 21205217)
